Pathway figure: Modulating Chaperone-Mediated Autophagy and Its Clinical Applications in Cancer
Paper: Modulating Chaperone-Mediated Autophagy and Its Clinical Applications in Cancer. Virginie Hubert, et al. Cells. 2022 Aug;11(16):2562. PMC9406970, F2
Candidate Homo sapiens genes, from OCR of the figure and alias matching: AKT1, GFAP, PHLPP1
Candidate Mus musculus genes, from OCR of the figure and alias matching: Akt1, Gfap, Phlpp1, cma, sb

Caption: Inducers and inhibitors of CMA. Targeting the chaperone: One potential approach to modulate CMA involves the direct targeting of the chaperone such as Hsp90. Through the inhibition of the ATPase activity of Hsp90, Geldanamycin acts as an inducer of CMA. Conversely, the synthetic peptide p140 targets and hampers the chaperone function of Hsc70, acting as an inhibitor. Modulation of LAMP-2A levels: The expression of LAMP-2A is directly connected to the level of CMA. Reactive oxygen species (ROS) target the activation of transcription factor, NFAT-1 leading to its recruitment on the LAMP-2 promoter followed by an upregulation of its expression. Modulation of oxidative stress constitutes another potential approach to modulating CMA. Inducer of ROS, such as 6-AN, upregulates the level of CMA while vitamin E is a powerful antioxidant reducing or restoring its basal level. The mTORC2/PHLPP1/AKT pathway: The mTORC2/AKT1/PHLPP1 axis coordinates the dynamic assembly and disassembly of LAMP-2A into multimers. Torin-1 inhibits the function of mTORC2, therefore blocking the activation of AKT, promoting the formation of LAMP-2A multimers and, finally, inducing CMA. ADAS is a small molecule that inhibits the catalytic site of PHLPP1, thus blocking its phosphatase activity on AKT1. The phosphorylation of AKT1, which in turn phosphorylates the glial fibrillary acidic protein (GFAP), negatively regulates the dynamics of LAMP-2A assembly and inhibits CMA. The ERICA pathway: The ER-stress-induced CMA (ERICA) is a pathway connecting endoplasmic reticulum (ER) stress with CMA induction through the activation of p38 MAPK. The level of CMA is decreased in the presence of SB230580, an inhibitor of the activation of the p38 MAPK.
